Estramustine phosphate sodium (USAN)
KEGG drug D02398
Also called: Emcyt (TN)

Properties:
- Formula: C23H30Cl2NO6P. 2Na
- Exact mass: 563.0983
- Mol weight: 564.34

Efficacy:
- Antineoplastic, Alkylating agent

Diseases:
- Prostate cancer

Targets:
- TUBB
- SRD5A2

Interactions:
- Drug interaction

Class:
- Antineoplastic
- DG01677  Alkylating agent
- DG01678  Nitrogen mustard analog

Classification:
- Anatomical Therapeutic Chemical (ATC) classification > L ANTINEOPLASTIC AND IMMUNOMODULATING AGENTS > L01 ANTINEOPLASTIC AGENTS > L01X OTHER ANTINEOPLASTIC AGENTS > L01XX Other antineoplastic agents > L01XX11 Estramustine
- Drug groups > Antineoplastic > DG01677  Alkylating agent > DG01678  Nitrogen mustard analog > DG00724  Estramustine
- Target-based classification of drugs > Enzymes > Oxidoreductases (EC1) > Dehydrogenases > SRD5A2
- Target-based classification of drugs > Not elsewhere classified > Cellular process > Cytoskeleton > TUBB
- Prodrugs [br08324.html]

Comment:
- Active form of prodrug: Estramustine
- Same as: C13031
- ATC code: L01XX11
- Chemical structure group: DG00724
- Product (DG00724): D06397<JP>

Cross-references:
- CAS: 52205-73-9
- PubChem: 7849457
- LigandBox: D02398
- NIKKAJI: J9.779I
